Nfatc2ip-Prmt1 complex
Organism: Mus musculus
Source: CORUM 5.0

Subunits:
Nfatc2
Nfatc2ip
Prmt1